Rad53p/Asf1p complex
Organism: Saccharomyces cerevisiae S288C
Source: CYC2008 curated catalogue

Subunits:
ASF1
RAD53

Method: Affinity Capture-Western
References: PMID 11172707